Organism: Escherichia coli
Category: Metabolite Pathway / Metabolic

Summary:
Methylglyoxal, also known as pyruvaldehyde, is a cytotoxic compound derived from pyruvic acid. In E. coli, there are at least eight pathways that are responsible for the detoxification of methylglyoxal. The first reaction in this pathway is the reduction of pyruvaldehyde to (S)-lactaldehyde, along with the cofactor NADH, catalyzed by 2,5-diketo-D-gluconic acid reductase subunits A and B. Following this, (S)-lactaldehyde is dehydrogenated into L-lactic acid by the lactaldehyde dehydrogenase enzyme, also using NAD as a cofactor. Finally, L-lactic acid is converted to pyruvic acid by L-lactate dehydrogenase in a reaction involving the reduction of an electron acceptor. Pyruvic acid is then used in glycolysis and pyruvate dehydrogenase pathways.

Reactions:
1. Pyruvaldehyde + Hydrogen Ion + NADPH => (S)-lactaldehyde + NADP; catalyst: methylglyoxal reductase (dkgB, dkgA)
2. Water + (S)-lactaldehyde + NAD => NADH + L-Lactic acid + 2 Hydrogen Ion; catalyst: aldehyde dehydrogenase A, NAD-linked (aldA); EC 1.2.1.22
3. L-Lactic acid + oxidized electron acceptor => Reduced acceptor + Pyruvic acid; catalyst: L-lactate dehydrogenase [cytochrome] (lldD); EC 1.1.-.-

Linked pathways:
Glycolysis and Pyruvate Dehydrogenase (SMP0000807) via Pyruvic acid

Proteins:
Lactaldehyde dehydrogenase (aldA, P25553); 2,5-diketo-D-gluconic acid reductase A (dkgA, Q46857); L-lactate dehydrogenase [cytochrome] (lldD, P33232); 2,5-diketo-D-gluconic acid reductase B (dkgB, P30863)

Metabolites:
(S)-lactaldehyde; Hydrogen Ion; L-Lactic acid; NAD; NADH; NADP; NADPH; Pyruvaldehyde; Pyruvic acid; Reduced acceptor; Water; oxidized electron acceptor

References:
PMID 10868320, PMID 3276516, PMID 10597025, PMID 3896793, PMID 9278503, PMID 16738553, PMID 10427017, PMID 6255418, PMID 1917845, PMID 9097039, PMID 8407843, PMID 8041620

Pathway: Methylglyoxal Degradation IV (SMP0002090, PW002078)